# Mutation-activated RET to PI3K signaling pathway
KEGG network element N01065, Homo sapiens
Type: Variant

Definition
RET* -> PI3K -> PIP3 -> AKT -> MTOR

Steps
Step 1: RET* activates PI3K (PIK3CA, PIK3CB, PIK3CD).
Step 2: PI3K leads to PIP3 (Phosphatidylinositol-3, 4, 5-trisphosphate).
Step 3: PIP3 activates AKT (AKT1, AKT2, AKT3).
Step 4: AKT activates MTOR.

Variants
5979v2 (RET*)  RET mutation

Metabolites
Phosphatidylinositol-3,4,5-trisphosphate (C05981)

Genes
RET; ret proto-oncogene (GeneID 5979)
PIK3CA; phosphatidylinositol-4,5-bisphosphate 3-kinase catalytic subunit alpha (GeneID 5290)
PIK3CB; phosphatidylinositol-4,5-bisphosphate 3-kinase catalytic subunit beta (GeneID 5291)
PIK3CD; phosphatidylinositol-4,5-bisphosphate 3-kinase catalytic subunit delta (GeneID 5293)
AKT1; AKT serine/threonine kinase 1 (GeneID 207)
AKT2; AKT serine/threonine kinase 2 (GeneID 208)
AKT3; AKT serine/threonine kinase 3 (GeneID 10000)
MTOR; mechanistic target of rapamycin kinase (GeneID 2475)

Network maps
PI3K signaling (cancer) (nt06214)

Diseases
Thyroid cancer (H00032)

References
Giunti S et al. Cellular signaling pathway alterations and potential targeted therapies for medullary thyroid carcinoma. Int J Endocrinol 2013:803171 (2013) doi:10.1155/2013/803171
Ceolin L et al. Medullary thyroid carcinoma beyond surgery: advances, challenges, and perspectives. Endocr Relat Cancer 26:R499-R518 (2019) doi:10.1530/ERC-18-0574
Arighi E et al. RET tyrosine kinase signaling in development and cancer. Cytokine Growth Factor Rev 16:441-67 (2005) doi:10.1016/j.cytogfr.2005.05.010
